Pathway figure: Synthesis of substituted 1-alkyl-3-hydroxypyridin-4-ones via a single or three steps synthetic pathway
Paper: Synthesis, analysis and cytotoxic evaluation of some hydroxypyridinone derivatives on HeLa and K562 cell lines. L. Saghaie, et al. Res Pharm Sci. 2013 Jul-Sep;8(3):185-195. PMC3764670, F2
Text mining of the figure suggests these Mus musculus genes: oh, H2, Hc, Hpd, Pd, H13
